MNXR184812: reaction in the MetaNetX namespace

Reaction: 12-ethyl-71,71-dihydroxy-8-isobutylbacteriochlorophyllide c (MNXM1100829) + 5'-deoxyadenosine (MNXM1103313) + H(+) (MNXM1) + L-methionine (MNXM738804) = 12-ethyl-71-hydroxy-8-isobutylbacteriochlorophyllide c (MNXM1100891) + S-adenosyl-L-methionine (MNXM1363767) + H2O (WATER)
Mass and charge balanced.
Compounds:
- 12-ethyl-71,71-dihydroxy-8-isobutylbacteriochlorophyllide c (MNXM1100829; seedM:cpd34983), C37H42MgN4O6, charge -1, SMILES CCC1=C2C=C3C(CC(C)C)=C(C(O)O)C4=CC5=C(C(C)O)C(C)=C6C(C)=C7[C@@H](C)[C@H](CCC(=O)[O-])C8=C9CC(=O)C1=C9N2[Mg](N56)(N78)~N34
- 5'-deoxyadenosine (MNXM1103313; chebi:17319), C10H13N5O3, charge 0, SMILES C[C@H]1O[C@@H](N2C=NC3=C2N=CN=C3N)[C@H](O)[C@@H]1O
- H(+) (MNXM1; mnx:PROTON), H, charge 1, SMILES [H+]
- L-methionine (MNXM738804; chebi:57844), C5H11NO2S, charge 0, SMILES CSCC[C@H]([NH3+])C(=O)[O-]
- 12-ethyl-71-hydroxy-8-isobutylbacteriochlorophyllide c (MNXM1100891; seedM:cpd35510), C37H42MgN4O5, charge -1, SMILES CCC1=C2C=C3C(CC(C)C)=C(CO)C4=CC5=C(C(C)O)C(C)=C6C(C)=C7[C@@H](C)[C@H](CCC(=O)[O-])C8=C9CC(=O)C1=C9N2[Mg](N56)(N78)~N43
- S-adenosyl-L-methionine (MNXM1363767; chebi:59789), C15H23N6O5S, charge 1, SMILES C[S+](CC[C@H]([NH3+])C(=O)[O-])C[C@H]1O[C@@H](N2C=NC3=C2N=CN=C3N)[C@H](O)[C@@H]1O
- H2O (WATER; mnx:WATER), H2O, charge 0, SMILES [H]O[H]

The same reaction in each source database:
- ModelSEED rxn42828: H2O + S-Adenosyl-L-methionine + 12-ethyl-71-hydroxy-8-isobutylbacteriochlorophyllide c = L-Methionine + H+ + 5'-Deoxyadenosine + 12-ethyl-71,71-dihydroxy-8-isobutylbacteriochlorophyllide c
